MNXR136310: anteisopentadecanoyl-lipoteichoic acid synthesis (n=24), linked, N-acetylglucosamine substituted

Reaction: 24 UDP (MNXM1102128) + Anteisopentadecanoyllipoteichoic acid (n=24), linked, N-acetyl-D-glucosamine (MNXM8312) = 24 UDP-N-acetyl-alpha-D-glucosamine (MNXM1104529) + Anteisopentadecanoyllipoteichoic acid (n=24), linked, unsubstituted (MNXM5623)
Not balanced or not checked.
Compounds:
- UDP (MNXM1102128; chebi:58223), C9H11N2O12P2, charge -3, SMILES O=C1C=CN([C@@H]2O[C@H](COP(=O)([O-])OP(=O)([O-])[O-])[C@@H](O)[C@H]2O)C(=O)N1
- Anteisopentadecanoyllipoteichoic acid (n=24), linked, N-acetyl-D-glucosamine (MNXM8312; seedM:cpd15771)
- UDP-N-acetyl-alpha-D-glucosamine (MNXM1104529; chebi:57705), C17H25N3O17P2, charge -2, SMILES CC(=O)N[C@H]1[C@@H](OP(=O)([O-])OP(=O)([O-])OC[C@H]2O[C@@H](N3C=CC(=O)NC3=O)[C@H](O)[C@@H]2O)O[C@H](CO)[C@@H](O)[C@@H]1O
- Anteisopentadecanoyllipoteichoic acid (n=24), linked, unsubstituted (MNXM5623; seedM:cpd15753)
EC numbers: 2.7.8.-

The same reaction in each source database:
- ModelSEED rxn10314 (anteisopentadecanoyl-lipoteichoic acid synthesis (n=24), linked, N-acetylglucosamine substituted): 24 UDP-N-acetylglucosamine + Anteisopentadecanoyllipoteichoic acid (n=24), linked, unsubstituted = 24 UDP + Anteisopentadecanoyllipoteichoic acid (n=24), linked, N-acetyl-D-glucosamine
